Relations of Homo sapiens MIR4785 in Comparative Toxicogenomics Database, through Pathway Commons

MIR4785 is affected by decabromodiphenyl ether [PMID 34166751]; sodium arsenite [PMID 34032870].